A KEGG ortholog group

[Pathways]
- Ubiquitin mediated proteolysis (map04120)

[Functional classification]
- KEGG Orthology (KO) > Brite Hierarchies > Protein families: genetic information processing > Ubiquitin system
- Enzymes > 2. Transferases > 2.3  Acyltransferases > 2.3.2  Aminoacyltransferases > 2.3.2.23  E2 ubiquitin-conjugating enzyme
- Ubiquitin system > Ubiquitin-conjugating enzymes (E2) > Ubiquitin-conjugating enzymes

This ortholog is ubiquitin-conjugating enzyme E2 U.
KEGG ortholog K10584
Symbol: UBE2U
EC: 2.3.2.23

[Genes in model organisms]
- Homo sapiens (human): UBE2U
- Mus musculus (house mouse): Ube2u
- Rattus norvegicus (rat): Ube2u

[Cross-references]
- GO: 0061631

[References]
- van Wijk SJ et al. A comprehensive framework of E2-RING E3 interactions of the human ubiquitin-proteasome system. Mol Syst Biol 5:295 (2009) PMID:19690564
